Organism: Frankineae/Propionibacterineae/Pseudonocardiaceae
Source: RegPrecise 3
Regulator type: Transcription factor
Regulation mode: repressor
Genomes: Acidothermus cellulolyticus 11B (7 genes); Saccharopolyspora erythraea NRRL 2338 (8 genes); Saccharomonospora viridis DSM 43017 (10 genes); Nakamurella multipartita DSM 44233 (10 genes)
Most common sites: GCCGACCGAACGTTCGGTCTAG, GTCAACCGAACATTCGGTCGGT, ACTGACCGAGTAGTCGGTTATT, CGTTACCGAACGAACGGTCGGT, ACCGAACGAACGGTCGGTAAAA, TTTTACCGACCGTTCGTTCGGT

Regulated gene orthologs, most conserved first:
- paaZ (Aldehyde dehydrogenase (EC 1.2.1.3), PaaZ): 4 of 4 genomes (Acel_1435, SACE_3543, Svir_26540, Namu_2485)
- paaR (Transcriptional regulator of phenylacetic acid degradation, TetR family): 4 of 4 genomes (Acel_1436, SACE_3541, Svir_26580, Namu_2483)
- paaA (Phenylacetate-CoA oxygenase, PaaA subunit): 4 of 4 genomes (Acel_1443, SACE_3544, Svir_26530, Namu_2491)
- paaB (Phenylacetate-CoA oxygenase, PaaB subunit): 4 of 4 genomes (Acel_1442, SACE_3545, Svir_26520, Namu_2490)
- paaC (Phenylacetate-CoA oxygenase, PaaC subunit): 4 of 4 genomes (Acel_1441, SACE_3546, Svir_26510, Namu_2489)
- paaD (Phenylacetate-CoA oxygenase, PaaD subunit): 4 of 4 genomes (Acel_1440, SACE_3547, Svir_26500, Namu_2488)
- paaE (Probable phenylacetic acid degradation NADH oxidoreductase paaE (EC 1.-.-.-)): 4 of 4 genomes (Acel_1439, SACE_3548, Svir_26490, Namu_2487)
- paaK (Phenylacetate-coenzyme A ligase (EC 6.2.1.30)): 2 of 4 genomes (SACE_3542, Svir_26570)
- paaH (3-hydroxybutyryl-CoA dehydrogenase (EC 1.1.1.157)): 2 of 4 genomes (Svir_26550, Namu_2482)
- paaI (Phenylacetic acid degradation protein PaaI, thioesterase): 2 of 4 genomes (Svir_26560, Namu_2481)

Regulog: PaaR - Frankineae/Propionibacterineae/Pseudonocardiaceae
Biological process: Phenylacetic acid degradation
Effector: Phenylacetyl-CoA
Regulator family: TetR
